probable iron-containing alcohol dehydrogenase (PA5186)

Organism: Pseudomonas aeruginosa PAO1
Location: Cytoplasmic
General function: oxidation-reduction process
Specific function: oxidoreductase activity, metal ion binding

Gene Ontology
Function: oxidoreductase activity; metal ion binding
Process: oxidation-reduction process